DUSP5
Organism: Homo sapiens
Identifier: Q16690
Protein name: Dual specificity protein phosphatase 5

Regulation collected from pathway and interaction resources:
MAPK1 (Mitogen-activated protein kinase 1) acts on DUSP5 [HPRD, Lit-BM-17, PhosphoPoint, PhosphoSite, iPTMnet; PMID 15713638, 19666109]
FOXO3 (Forkhead box protein O3) activates DUSP5 [SPIKE; PMID 17452451]
MAPK3 (Mitogen-activated protein kinase 3) acts on DUSP5 [HPRD, PhosphoPoint, PhosphoSite, iPTMnet; PMID 7836374]
TP53 (Cellular tumor antigen p53) activates DUSP5 [SPIKE, Wang; PMID 12944906]
Signalling regulators without a cited paper, each activates DUSP5: ATF2 [Wang]
AR (Androgen receptor) regulates transcription of DUSP5 [HTRIdb; PMID 20610535]
FOXP3 (Forkhead box protein P3) regulates transcription of DUSP5 [HTRIdb; PMID 20554955]
TP53 (Cellular tumor antigen p53) induces transcription of DUSP5 [DoRothEA-A, DoRothEA-reviews, ExTRI, GEREDB, HTRI, HTRIdb, DoRothEA confidence A; PMID 12944906]
Transcription factors without a cited paper, each regulates transcription of DUSP5: FOXO3 [TFe, DoRothEA confidence A]
hsa-miR-181a-5p targets the mRNA of DUSP5 [miRTarBase; PMID 17382377]
hsa-miR-199a* targets the mRNA of DUSP5 [miRTarBase; PMID 32867783]
hsa-miR-199a-5p targets the mRNA of DUSP5 [miRTarBase; PMID 32867783]
H19 acts on DUSP5 [ncRDeathDB; PMID 23711233]
Phosphorylation at Thr321 by MAPK3 [PhosphoSite]; MAPK1 [PhosphoSite]
Phosphorylation at Ser346 by MAPK3 [PhosphoSite]; MAPK1 [PhosphoSite]
Phosphorylation at Ser376 by MAPK3 [PhosphoSite]; MAPK1 [PhosphoSite]

Intercellular roles and location: intracellular
SignaLink pathways: Receptor tyrosine kinase